One subsystem of iECH74115_1262, a genome-scale metabolic model of Escherichia coli O157:H7 str. EC4115: 19 reactions and 19 genes.

1. Aspartate kinase, EC 2.7.2.4
   L-Aspartate + ATP <-> 4-Phospho-L-aspartate + ADP  (cytosol)
   Genes: thrA or metL or lysC

2. Aspartate-semialdehyde dehydrogenase, EC 1.2.1.11
   L-Aspartate 4-semialdehyde + NADP+ + Phosphate <-> 4-Phospho-L-aspartate + H+ + NADPH  (cytosol)
   Genes: asd

3. L-allo-threonine dehydrogenase, EC 1.1.1.381
   L-Allo-threonine + NADP+ <-> L-2-Amino-3-oxobutanoate + H+ + NADPH  (cytosol)
   Genes: ECH74115_2155

4. L-2-amino-3-oxobutanoate decarboxylation (spontaneous), EC 1.1.1.381
   L-2-Amino-3-oxobutanoate + H+ -> Aminoacetone + CO2  (cytosol)
   Genes: none (spontaneous)

5. Aminopropanol dehydrogenase reversible, EC 2.3.1.37, 1.1.1.75
   Aminoacetone + H+ + NADH <-> 1-Aminopropan-2-ol + NAD+  (cytosol)
   Genes: gldA

6. Homoserine dehydrogenase (NADPH), EC 1.1.1.3
   L-Homoserine + NADP+ <-> L-Aspartate 4-semialdehyde + H+ + NADPH  (cytosol)
   Genes: metL or thrA

7. Dihydrodipicolinate synthase
   L-Aspartate 4-semialdehyde + Pyruvate -> 2,3-Dihydrodipicolinate + 2 H2O + H+  (cytosol)
   Genes: dapA

8. Dihydrodipicolinate reductase (NADPH), EC 1.3.1.26
   2,3-Dihydrodipicolinate + H+ + NADPH -> NADP+ + 2,3,4,5-Tetrahydrodipicolinate  (cytosol)
   Genes: dapB

9. Tetrahydrodipicolinate succinylase, EC 2.3.1.117
   H2O + Succinyl-CoA + 2,3,4,5-Tetrahydrodipicolinate -> CoA + N-Succinyl-2-L-amino-6-oxoheptanedioate  (cytosol)
   Genes: dapD

10. Succinyldiaminopimelate transaminase, EC 2.6.1.17
   2-Oxoglutarate + N-Succinyl-LL-2,6-diaminoheptanedioate <-> L-Glutamate + N-Succinyl-2-L-amino-6-oxoheptanedioate  (cytosol)
   Genes: argD

11. Homoserine kinase, EC 2.7.1.39
   ATP + L-Homoserine -> ADP + H+ + O-Phospho-L-homoserine  (cytosol)
   Genes: thrB

12. Threonine synthase, EC 4.2.3.1
   H2O + O-Phospho-L-homoserine -> Phosphate + L-Threonine  (cytosol)
   Genes: thrC

13. Threonine aldolase, EC 4.1.2.5, 4.1.2.48
   L-Threonine -> Acetaldehyde + Glycine  (cytosol)
   Genes: glyA or ltaE

14. Succinyl-diaminopimelate desuccinylase, EC 3.5.1.18
   H2O + N-Succinyl-LL-2,6-diaminoheptanedioate -> LL-2,6-Diaminoheptanedioate + Succinate  (cytosol)
   Genes: dapE

15. Diaminopimelate epimerase, EC 5.1.1.7
   LL-2,6-Diaminoheptanedioate <-> Meso-2,6-Diaminoheptanedioate  (cytosol)
   Genes: dapF

16. Diaminopimelate decarboxylase, EC 4.1.1.20
   Meso-2,6-Diaminoheptanedioate + H+ -> CO2 + L-Lysine  (cytosol)
   Genes: lysA

17. Lysine decarboxylase, EC 4.1.1.18
   H+ + L-Lysine -> 1,5-Diaminopentane + CO2  (cytosol)
   Genes: ldcC1

18. L-allo-Threonine Aldolase
   L-Allo-threonine -> Acetaldehyde + Glycine  (cytosol)
   Genes: glyA or ltaE

19. Phospho-L-threonine phosphatase (periplasmic), EC 3.1.3
   H2O + L-Threonine O-3-phosphate -> Phosphate + L-Threonine  (periplasm)
   Genes: ECH74115_5558

Genes: gldA, asd, thrA, metL, lysC, ECH74115_2155, dapB, dapA, lysA, dapF, thrB, ldcC1, dapE, argD, dapD, glyA, ltaE, thrC, ECH74115_5558

Subsystem: Threonine and Lysine Metabolism